Pathway figure: EGR transcription factors are essential in the functional regulation of T cells
Paper: Multifaceted regulatory mechanisms of the EGR family in tumours and prospects for therapeutic applications (Review). Rongqi Guo, et al. Int J Mol Med. 2025 Jul;56(1). PMC12121985, F2
Candidate Homo sapiens genes, from OCR of the figure and alias matching: LAT, EGR2, EGR3, NAB2, EGR1, GRB2

Caption: (A) EGR transcription factors are essential in the functional regulation of T cells. Upon the TCR stimulation of T cells, the transcriptional activation of EGR factors can trigger different cell fate decisions, a process modulated by the synergistic action of NFAT and EGR in the promoter region. Regulators in the promoter region include cytokines (such as IL-2 and TNF-α), co-stimulatory molecules (such as CD40L) and several regulatory molecules, such as FasL and the ubiquitin ligase Cbl-b, These factors do not bind directly to gene promoters; they activate downstream signalling pathways (such as JAK-STAT, NF-κB and MAPK) by interacting with their respective cell surface receptors, which in turn modulate the binding of nuclear transcription factors (including STATs, NF-κB, AP-1 and NFAT) to bind to promoters, which ultimately affects the transcriptional activity of genes indirectly. (B) EGR2 and EGR3 are essential negative regulators in the NFAT pathway and play key regulatory roles within the cell. EGR3 upregulates EGR2 expression, and collectively, they inhibit T cell function by increasing negative regulatory molecule expression (such as Cbl-b) and inhibiting the expression of T-cell activators, EGR1 and NAB2. TCR, T-cell receptor; NFAT, nuclear factor of activated T cells; JAK, Janus kinase; STAT, signal transducer and activator of transcription; NF-κB, nuclear factor κB; MAPK, mitogen-activated protein kinase; AP-1, activator protein 1; Cbl-b, casitas b-lineage lymphoma proto-oncogene-b; NAB2, NGFI-A binding protein 2
